References for The Amphiphilic Dendritic Dipeptide Helical Pore-forming (AKKP) Family (TC 1.D.121)

Percec, V., A.E. Dulcey, V.S. Balagurusamy, Y. Miura, J. Smidrkal, M. Peterca, S. Nummelin, U. Edlund, S.D. Hudson, P.A. Heiney, H. Duan, S.N. Magonov, and S.A. Vinogradov. (2004). Self-assembly of amphiphilic dendritic dipeptides into helical pores. Nature 430: 764-768.